MetaCyc pathway: purine deoxyribonucleosides degradation II

5 reactions in ModelSEED biochemistry, ordered through shared intermediates.

1. rxn01446 | Deoxyguanosine:orthophosphate ribosyltransferase | Phosphate + Deoxyguanosine <=> Guanine + deoxyribose-1-phosphate | EC 2.4.2.1, 2.4.2.4
2. rxn19455 | DEOXYGUANPHOSPHOR-RXN.c | Phosphate + Deoxyguanosine <=> Guanine + DEOXY-RIBOSE-1P | EC 2.4.2.1
3. rxn19457 | DEOXYINOPHOSPHOR-RXN.c | Phosphate + Deoxyinosine <=> HYXN + DEOXY-RIBOSE-1P | EC 2.4.2.1; dG'0 2.3 +/- 0.1 kcal/mol (openTECR)
4. rxn01985 | Deoxyinosine:orthophosphate ribosyltransferase | Phosphate + Deoxyinosine <=> HYXN + deoxyribose-1-phosphate | EC 2.4.2.1, 2.4.2.4; dG'0 2.3 +/- 0.1 kcal/mol (openTECR)
5. rxn01858 | Deoxyadenosine aminohydrolase | H2O + H+ + Deoxyadenosine => NH3 + Deoxyinosine | EC 3.5.4.4; dG'0 -4.0 +/- 1.5 kcal/mol (dGPredictor)

Classes: Purine Nucleotide Degradation; Nucleoside and Nucleotide Degradation; Degradation/Utilization/Assimilation

Contained in: purine deoxyribonucleosides degradation I; superpathway of purine deoxyribonucleosides degradation